Phenylalanine biosynthesis I

Organism: Oryza sativa
Source: Plant Reactome R-OSA-1119389; GO: obsolete L-phenylalanine biosynthetic process from chorismate via phenylpyruvate (GO:0033585)

phenylalanine biosynthesis I
Developed by Gramene.org

Parent pathway: Amino acid biosynthesis

Steps in order:

Reaction 1: chorismate mutase
CRSM [plastid stroma] => prephenate [cytosol]
Catalysed by: chorismate mutase [cytosol], chorismate mutase activity (EC 5.4.99.5)
Chorismate is converted to prephenate by enzymatic activity of chorismate mutase.
Where:
  CRSM = chorismic acid
  prephenate = prephenic acid
  chorismate mutase = any of chorismate mutase (LOC_OS02G08410.1) (Os02g0180500), chorismate mutase (LOC_OS01G55870.1) (Os01g0764400), chorismate mutase (LOC_OS12G38900.1) (Os12g0578200), chorismate mutase (LOC_OS08G34290.1) (Os08g0441600)
Followed by: step 2

Reaction 2: prephenate dehydratase
prephenate => phenylpyruvate + H2O + CO2
Takes place in: cytosol
Catalysed by: prephenate dehydratase, prephenate dehydratase activity (EC 4.2.1.51)
Prephenate is converted to phenylpyruvate by enzymatic activity of prephenate dehydratase.
Where:
  phenylpyruvate = keto-phenylpyruvic acid
  prephenate dehydratase = any of chorismate mutase/prephenate dehydratase (LOC_OS07G32774.1), prephenate dehydratase domain containing protein (LOC_OS09G39260.1), conserved hypothetical protein (LOC_OS04G55780.1), prephenate dehydratase domain containing protein (LOC_OS10G37980.1) (Os10g0523700), P-protein (LOC_OS07G49390.1) (Os07g0694600), expressed protein (LOC_OS01G34450.1), P-protein (LOC_OS03G17730.1) (Os03g0286200), conserved hypothetical protein (LOC_OS06G45930.1), conserved hypothetical protein//prephenate dehydratase (LOC_OS08G33260.1), prephenate dehydratase domain containing protein (LOC_OS09G39230.1) (Os09g0565700), prephenate dehydratase domain containing protein (LOC_OS04G33390.1) (Os04g0406600)
Followed by: step 3

Reaction 3: aromatic amino acid transferase
phenylpyruvate + L-Glu => L-Phe + 2OG
Takes place in: cytosol
Catalysed by: aminotransferase / tyrosine aminotransferase, aromatic-amino-acid:2-oxoglutarate transaminase activity (EC 2.6.1.57)
Phenylpyruvate is converted to L-phenylalanine by enzymatic activity of aromatic amino acid transferase.
Where:
  L-Glu = L-glutamate(1-)
  L-Phe = L-phenylalanine zwitterion
  2OG = 2-oxoglutarate(2-)
  aminotransferase / tyrosine aminotransferase = any of aminotransferase / tyrosine transaminase (LOC4329098), aminotransferase / tyrosine transaminase (Os02g0302700), aminotransferase / tyrosine transaminase (Os11g0552000), aminotransferase / tyrosine transaminase (OsNAAT4), aminotransferase / tyrosine transaminase (Os11g0644800)
Leads on, in another pathway, to: Conversion of cytosolic phenylpyruvate into phenylacetaldehyde (in Phenylalanine degradation III); Phenylalanine ammonia-lyase (in Salicylate biosynthesis)

Participating genes (20): LOC4329098, LOC_OS04G55780.1, LOC_Os01g34450, LOC_Os06g45930, LOC_Os07g32774, LOC_Os08g33260, LOC_Os09g39260, Os01g0764400, Os02g0180500, Os02g0302700, Os03g0286200, Os04g0406600, Os07g0694600, Os08g0441600, Os09g0565700, Os10g0523700, Os11g0552000, Os11g0644800, Os12g0578200, OsNAAT4